EC 1.14.14.139: 5beta-cholestane-3alpha,7alpha-diol 12alpha-hydroxylase

Reaction catalysed:
- 5beta-cholestane-3alpha,7alpha-diol + reduced [NADPH--hemoprotein reductase] + O2 = 5beta-cholestane-3alpha,7alpha,12alpha-triol + oxidized [NADPH--hemoprotein reductase] + H2O + H(+)
- 7alpha-hydroxycholest-4-en-3-one + reduced [NADPH--hemoprotein reductase] + O2 = 7alpha,12alpha-dihydroxycholest-4-en-3-one + oxidized [NADPH--hemoprotein reductase] + H2O + H(+)
- chenodeoxycholate + reduced [NADPH--hemoprotein reductase] + O2 = cholate + oxidized [NADPH--hemoprotein reductase] + H2O + H(+)
Other names: 5beta-cholestane-3alpha,7alpha-diol 12alpha-monooxygenase; 7alpha-hydroxy-4-cholesten-3-one 12alpha-monooxygenase; 7alpha-hydroxycholest-4-en-3-one 12alpha-hydroxylase; chenodeoxycholate 12alpha monooxygenase; CYP8B1; sterol 12alpha-hydroxylase
Comments:
- A cytochrome P450 (heme-thiolate) protein found in mammals.
- This is the key enzyme in the biosynthesis of the bile acid cholate.
- The enzyme can also hydroxylate 5beta-cholestane-3alpha,7alpha-diol at the 25 and 26 position, but to a lesser extent.
- Formerly EC 1.14.13.96 and EC 1.14.18.8.
Class: Oxidoreductases (EC 1.-.-.-) > Acting on paired donors, with incorporation or reduction of molecular oxygen. The oxygen incorporated need not be derived from O2 (EC 1.14.-.-) > With reduced flavin or flavoprotein as one donor, and incorporation of one atom of oxygen (EC 1.14.14.-)
Rhea reactions: 5beta-cholestane-3alpha,7alpha-diol + reduced [NADPH--hemoprotein reductase] + O2 = 5beta-cholestane-3alpha,7alpha,12alpha-triol + oxidized [NADPH--hemoprotein reductase] + H2O + H(+) (RHEA:15261); 7alpha-hydroxycholest-4-en-3-one + reduced [NADPH--hemoprotein reductase] + O2 = 7alpha,12alpha-dihydroxycholest-4-en-3-one + oxidized [NADPH--hemoprotein reductase] + H2O + H(+) (RHEA:46752); chenodeoxycholate + reduced [NADPH--hemoprotein reductase] + O2 = cholate + oxidized [NADPH--hemoprotein reductase] + H2O + H(+) (RHEA:65700)
Cofactors recorded on its proteins: heme (4)
Pathways recorded on its proteins:
- Lipid metabolism; bile acid biosynthesis (4)

Swiss-Prot proteins (4 in 4 organisms):
- Homo sapiens (Human): CYP8B1 (Q9UNU6)
- Mus musculus (Mouse): Cyp8b1 (O88962)
- Oryctolagus cuniculus (Rabbit): CYP8B1 (O02766)
- Sus scrofa (Pig): CYP8B1 (Q7YRB2)
